MNXR96673: Chlorophyll a epimerase

Reaction: chlorophyll a' (MNXM167423) = Chlorophyll a (MNXM736583)
Not balanced or not checked.

The same reaction in each source database:
- BiGG CHLAE (Chlorophyll a epimerase): Chlorophyll a' = Chlorophyll a
